BGN: pathway-derived functional interactions
Reactome functional interaction network. Organism: Homo sapiens.

BGN is acted on by [activation] CD14.
BGN is acted on by [catalysis] B3GALT6, B3GAT1, B3GAT2, B3GAT3, B4GALT7, CHPF, CHPF2, CHST11, CHST12, CHST13, CHST14, CHST15, CHST3, CHST7, CHST9, CHSY1, CHSY3, CSGALNACT1, CSGALNACT2, DSE, DSEL, UST, XYLT1, XYLT2.
BGN is acted on by [expression control] SMAD4.
BGN is functionally linked, without direction, to [same complex, shared input] LY96, MYD88, TGFB1, TGFB2, TGFB3, TIRAP, TLR1, TLR2, TLR4.
BGN is functionally linked, without direction, to [shared input] BCAN, CSPG4, CSPG5, DCN, NCAN, VCAN.